Hoxd13 (MGI:MGI:96205)
Organism: Mus musculus
Type: Gene Ontology causal activity model

Annotated activities:
- Hoxd13 has DNA binding; input Epha4 [PMID 19168674]
- Hoxd13 has DNA-binding transcription factor activity [PMID 16314414]
- Hoxd13 has chromatin binding; input Shh [PMID 16672333]
- Hoxd13 has cis-regulatory region sequence-specific DNA binding [PMID 27706137]
- Hoxd13 acts causally upstream of or within positive regulation of transcription by RNA polymerase II (input Epha4) [PMID 19168674]
- Hoxd13 acts causally upstream of or within embryonic limb morphogenesis [PMID 11850178]
- Hoxd13 acts causally upstream of or within pattern specification process (occurs in foot) [PMID 8900279]
- Hoxd13 acts causally upstream of or within regulation of branching involved in prostate gland morphogenesis [PMID 9097018]
- Hoxd13 acts causally upstream of or within positive regulation of transcription by RNA polymerase II (input Shh) [PMID 16672333]
- Hoxd13 acts causally upstream of or within prostate epithelial cord arborization involved in prostate glandular acinus morphogenesis [PMID 12668621]
- Hoxd13 acts causally upstream of or within pattern specification process (occurs in limb) [PMID 11850178]
- Hoxd13 acts causally upstream of or within gland morphogenesis [PMID 9097018]
- Hoxd13 acts causally upstream of or within skeletal system development (results in development of limb) [PMID 8106170]
- Hoxd13 acts causally upstream of or within skeletal system development [PMID 8620844]
- Hoxd13 acts causally upstream of or within pattern specification process (occurs in hand) [PMID 8900279]
- Hoxd13 acts causally upstream of or within positive regulation of transcription by RNA polymerase II (input Epha7) [PMID 16314414]
- Hoxd13 acts causally upstream of or within embryonic digit morphogenesis [PMID 8900279]
- Hoxd13 acts causally upstream of or within male genitalia development (results in development of penis) [PMID 8106170]
- Hoxd13 acts causally upstream of or within branch elongation of an epithelium (occurs in anterior prostate gland) [PMID 9097018]
- Hoxd13 acts causally upstream of or within morphogenesis of an epithelial fold [PMID 9097018]
- Hoxd13 acts causally upstream of or within skeletal system development (results in development of S4 vertebra) [PMID 8106170]
- Hoxd13 acts causally upstream of or within limb morphogenesis [PMID 8978698]
- Hoxd13 acts causally upstream of or within regulation of cell population proliferation (occurs in limb) [PMID 11850178]
- Hoxd13 acts causally upstream of or within anterior/posterior pattern specification (occurs in sacral vertebra) [PMID 8106170]
Other statements:
- Hoxd13 (located in nucleus (part of cervix uteri; part of mesenchymal stem cell)) [PMID 15617687]
- Hoxd13 (located in nucleus (part of mesenchymal stem cell; part of vagina)) [PMID 15617687]